Organism: Homo sapiens

Regulation collected from pathway and interaction resources:
- STAT3 (Signal transducer and activator of transcription 3) represses transcription of [this gene product] [TransmiR; PMID 28011625]

Target: hsa-miR-520d*
Identifier: MIMAT0002855